Relations of Homo sapiens SPRY4 in Comparative Toxicogenomics Database, through Pathway Commons
Gene-to-gene relations here were derived automatically, often by joining two papers through a shared chemical. They need not mean that one gene acts on the other.

SPRY4 has its expression controlled by INS [PMID 28628672]; NOG [PMID 27188386]; TGFB1 [PMID 30165855].
SPRY4 is affected by (-)-epigallocatechin 3-gallate [PMID 22079256, 35701726]; 17beta-estradiol [PMID 20660070, 23019147, 30165855, 31614463, 32145629]; 2,3,7,8-tetrachlorodibenzodioxine [PMID 20106945, 21632981, 33387578]; 3-isobutyl-1-methyl-7H-xanthine [PMID 28628672]; 4,4'-sulfonyldiphenol [PMID 28628672]; FR900359 [PMID 37730182]; Licochalcone B [PMID 33647349]; N(alpha)-methyl-L-tryptophan [PMID 31054353]; N-Nitrosopyrrolidine [PMID 32234424]; S-(1,2-dichlorovinyl)-L-cysteine [PMID 33725128]; Silver [PMID 26014281, 27131904]; Zinc deficiency [PMID 18593933]; acrolein [PMID 32699268]; aflatoxin B1 [PMID 22100608, 33354967]; all-trans-retinoic acid [PMID 33167477]; alpha-pinene [PMID 32699268]; aristolochic acid A [PMID 33212167]; arsenite(3-) [PMID 23974009]; azathioprine [PMID 22623647]; benzo[a]pyrene [PMID 21632981, 21714911, 26238291, 27901495, 32234424, 35870112]; benzo[a]pyrene diol epoxide I [PMID 20382639, 26238291]; bis(2-ethylhexyl) phthalate [PMID 31163220]; bisphenol A [PMID 25594700, 29275510]; bisphenol F [PMID 28628672]; caffeine [PMID 35688186].
SPRY4 is affected by cisplatin [PMID 27392435]; copper(II) sulfate [PMID 19549813]; crocidolite asbestos [PMID 18687144, 25351596, 25757056]; cyclosporin A [PMID 20106945, 21632981, 25562108]; dexamethasone [PMID 28628672]; dicrotophos [PMID 28302478]; dorsomorphin [PMID 27188386]; doxorubicin [PMID 30031762]; ethanol [PMID 23378141]; folic acid [PMID 23378141]; formaldehyde [PMID 28937961]; gold molecular entity [PMID 34973136]; hydrogen peroxide [PMID 23410634]; hydroquinone [PMID 31256213]; indometacin [PMID 28628672]; ivermectin [PMID 32959892]; leflunomide [PMID 28988120]; menadione [PMID 23410634]; mercury dibromide [PMID 27188386]; methylisothiazolinone [PMID 31629900]; methylmercury chloride [PMID 23458150, 28001369]; mono(2-ethylhexyl) phthalate [PMID 16809437, 36695872]; ozone [PMID 32699268]; paracetamol [PMID 21420995, 29067470]; perfluorooctanoic acid [PMID 26879310].
SPRY4 is affected by phenylmercury acetate [PMID 26272509, 27188386]; potassium chromate [PMID 22079256]; progesterone [PMID 18037150, 20660070]; rotenone [PMID 29955902]; silicon dioxide [PMID 22300531, 25351596]; sulforaphane [PMID 31838189]; tert-butyl hydroperoxide [PMID 23410634]; triclosan [PMID 30510588]; urethane [PMID 28818685]; ursodeoxycholic acid [PMID 18422935]; valproic acid [PMID 25979313, 28001369]; volatile organic compound [PMID 32699268].